Complex: sFLT1-KDR receptor complex
Species: Homo sapiens
Database: CORUM
Description: After induction with VEGF165, the soluble form of FLT-1 forms a complex with the full-length KDR receptor, showing, that not only full-length receptors are capable of forming ligand-induced heterodimeric complexes. The functional significance of sFLT1-KDR heterodimerization is not clear. The authors assume that by formation of heterodimers with full-length KDR, the natural sFLT-1 could function as an efficient dominant negative inhibitor of angiogenesis in vivo.
Functions: vascular endothelial growth factor signaling pathway; vascular endothelial growth factor binding; regulation of angiogenesis; vascular endothelial growth factor receptor signaling pathway; regulation of vasculogenesis
Cell line: HUVECs
Purification: ion exchange chromatography
Reference: PMID 8806634

Subunits (2):
- FLT1 (fms related receptor tyrosine kinase 1): Vascular endothelial growth factor receptor 1
- KDR (kinase insert domain receptor): Vascular endothelial growth factor receptor 2
